# Anoxic-Ischemic Encephalopathy
Organism: Homo sapiens
Source: DisGeNet, disease

Members (5):
HIF1A, IRAK1, IRAK4, NOS2, VEGFA